A KEGG ortholog group

Reactions catalysed:
UDP-N-acetyl-alpha-D-glucosamine + H2O <=> N-Acetyl-D-mannosamine + UDP (R00414)
ATP + N-Acetyl-D-mannosamine <=> ADP + N-Acetyl-D-mannosamine 6-phosphate (R02705)

Pathways:
Amino sugar and nucleotide sugar metabolism (map00520)
O-Antigen nucleotide sugar biosynthesis (map00541)
Metabolic pathways (map01100)
Biosynthesis of nucleotide sugars (map01250)

Modules:
CMP-Neu5Ac/Neu5Gc biosynthesis, animals, UDP-GlcNAc => CMP-Neu5Ac => CMP-Neu5Gc (M00955)

Diseases:
Sialuria (H00147)
Distal myopathy (H00594)
Nonaka myopathy (NM) (H00596)
Thrombocytopenia (THC) (H00978)

Functional classification:
Enzymes > 2. Transferases > 2.7  Transferring phosphorus-containing groups > 2.7.1  Phosphotransferases with an alcohol group as acceptor > 2.7.1.60  N-acylmannosamine kinase
Enzymes > 3. Hydrolases > 3.2  Glycosylases > 3.2.1  Glycosidases, i.e. enzymes that hydrolyse O- and S-glycosyl compounds > 3.2.1.183  UDP-N-acetylglucosamine 2-epimerase (hydrolysing)

This ortholog is bifunctional UDP-N-acetylglucosamine 2-epimerase / N-acetylmannosamine kinase.
KEGG ortholog K12409
Symbol: GNE
EC: 3.2.1.183, 2.7.1.60

Genes in model organisms:
Homo sapiens (human): GNE
Mus musculus (house mouse): Gne
Rattus norvegicus (rat): Gne
Danio rerio (zebrafish): gne

Cross-references:
GO: 0009384

References:
Lucka L et al. Primary structure and expression analysis of human UDP-N-acetyl-glucosamine-2-epimerase/N-acetylmannosamine kinase, the bifunctional enzyme in neuraminic acid biosynthesis. FEBS Lett 454:341-4 (1999) doi:10.1016/S0014-5793(99)00837-6
Reinke SO and Hinderlich S. Prediction of three different isoforms of the human UDP-N-acetylglucosamine 2-epimerase/N-acetylmannosamine kinase. FEBS Lett 581:3327-31 (2007) doi:10.1016/j.febslet.2007.06.026
